Organism: Homo sapiens

Regulation collected from pathway and interaction resources:
CDK8 (Cyclin-dependent kinase 8) acts on [this gene product] [HINT, HPRD, PhosphoPoint; PMID 26496610, 29568061, 32707033, 33961781, 12584197]
Binding partners, no direction known: ARRB2 [HPRD, SPIKE; PMID 16169070]; CDK19 [HINT, SPIKE; PMID 32707033, 33961781, 17145710]; ELOB [Lit-BM-17, SPIKE; PMID 12149480, 17145710]; ELOC [HPRD, Lit-BM-17, SPIKE; PMID 12149480, 17145710]; HSPB3 [HPRD, SPIKE; PMID 16169070]; MED1 [HINT, HPRD; PMID 33961781, 35271311, 12584197]; MED10 [HINT, SPIKE; PMID 12149480, 12584197, 14576168, 14638676, 15175163, 24882805, 33961781, 35271311, 17145710]; MED11 [HINT, HPRD; PMID 33707221, 33902107, 33958484, 35271311, 36201575, 12584197]; MED12 [HINT, HPRD; PMID 26496610, 33961781, 12584197]; MED17 [HINT, HPRD; PMID 33707221, 33902107, 33958484, 33961781, 35271311, 36201575, 14576168]; MED19 [HINT, HPRD, SPIKE; PMID 14576168, 14638676, 15175163, 33961781, 35271311, 12584197, 17145710]; MED20 [HINT, HPRD; PMID 25281560, 33961781, 35271311, 12584197]; MED22 [HINT, HPRD; PMID 33707221, 33902107, 33958484, 33961781, 35271311, 36201575, 12584197]; MED26 [HINT, HPRD, SPIKE; PMID 15175163, 21729782, 17145710]; MED28 [HINT, HPRD; PMID 33961781, 35271311, 12584197]; MED29 [HINT, SPIKE; PMID 14576168, 14638676, 15175163, 33961781, 35271311, 17145710]; MED30 [HINT, HPRD; PMID 12584197, 35271311]; MED31 [HINT, HPRD; PMID 33707221, 33902107, 33958484, 35271311, 36201575, 12149480]; MED6 [HINT, HPRD; PMID 33707221, 33902107, 33958484, 35271311, 36201575, 12584197]; MED7 [HINT, HPRD; PMID 33961781, 35271311, 12584197]; MED9 [HINT, HPRD, SPIKE; PMID 14638676, 15175163, 35271311, 17145710]; PEX14 [HPRD, SPIKE; PMID 16169070]; PHYHIP [HPRD, SPIKE; PMID 16169070]; SNTA1 [HPRD, SPIKE; PMID 16169070]; UBALD1 [HPRD, SPIKE; PMID 16169070, 17145710]

Intercellular roles and location: extracellular, intracellular

Target: MED8
Identifier: Q96G25
Protein name: Mediator of RNA polymerase II transcription subunit 8